Possible Homo sapiens genes, matched automatically to the figure's text: SNRPG, SERPINB6, SERPINE1, SERPINB2, STING1, CGAS, CYREN, PITPNM1, GNPTAB, CALCR, CALR, SLC6A8, HMGB1, ATP8A2, CXCL10, CXCL11, CXCL12, CXCL13, CXCL14, CXCL9, PF4, CXCL1, CXCL2, CXCL3, CXCL5, CXCL6, CXCL8, PPBP

Caption: The multimodal imaging and dual immunotherapy of GSMM. (a) Schematic diagram of the fabrication of GSMM nanoplatform. (b) The applications for PTI, PAI and MRI of GSMM. (c) The mechanism of GSMM for enhancing anti-tumor immunity via Mn2+ directly or indirectly (catalyzes H2O2 into ·OH leading to CDT) activates STING signaling pathway and PTT inducing ICD. (GSMM: GNRs@SiO2@MnO2@MDSCs; PTI: Photothermal imaging; PAI: Photoacoustic imaging; MRI: Magnetic resonance imaging; CDT: Chemo-dynamic therapy; PTT: photothermal therapy; ICD: Immunologic cell death).
Paper: Biomimetic manganese-based theranostic nanoplatform for cancer multimodal imaging and twofold immunotherapy. Yuyue Zhao, et al. Bioact Mater. 2023 Jan;19:237-250. PMC9048124, S1
Pathway figure: Biomimetic manganese-based theranostic nanoplatform for cancer multimodal imaging and twofold immunotherapy
